Pathway: coenzyme A biosynthesis
Organism: Desulfurococcus amylolyticus (strain DSM 18924 / JCM 16383 / VKM B-2413 / 1221n) (Desulfurococcus kamchatkensis)

Class: Cofactor biosynthesis

Member: GTP-dependent dephospho-CoA kinase, gene DKAM_1343, UniProt B8D6D8, EC 2.7.1.237
  3'-dephospho-CoA + GTP = GDP + CoA + H(+) [RHEA:61156]
  Evidence for the pathway: by sequence model
